Pathway: D-alanine biosynthesis
Organism: Levilactobacillus brevis (strain ATCC 367 / BCRC 12310 / CIP 105137 / JCM 1170 / LMG 11437 / NCIMB 947 / NCTC 947) (Lactobacillus brevis)

Class: Amino-acid biosynthesis

Sub-pathway: D-alanine from L-alanine
Step 1 of 1: Alanine racemase, gene alr (LVIS_0508), UniProt Q03T06, EC 5.1.1.1
  L-alanine = D-alanine [RHEA:20249]
  Cofactors: pyridoxal 5'-phosphate
  Evidence for the pathway: by sequence model
